# diethylstilbestrol
Type: synthetic organic, approved drug

Targets:
Estrogen receptor-α [ESR1] (agonist; pKi 10.4; human; PMID 9048584)
Estrogen receptor-β [ESR2] (agonist; pKi 9.8; human; PMID 9048584)
Estrogen-related receptor-α [Esrra] (antagonist; pIC50 4.8-5.3; mouse; PMID 11297507)
Estrogen-related receptor-β [ESRRB] (antagonist; pIC50 4.8-5.3; human; PMID 11297507)
Estrogen-related receptor-γ [ESRRG] (antagonist; pIC50 4.8-5.3; human; PMID 11297507, 11447273)